Gadd45b in neurologic and neuropsychiatric disorders: An overview
The role of Gadd45b in neurologic and neuropsychiatric disorders: An overview. Xiao-yue Shen, et al. Front Mol Neurosci. 2022;15:1021207. PMC9606402, F7

Roles of growth arrest and DNA damage-inducible beta (Gadd45b) in Parkinson’s disease. (A) Gadd45b could prevent LID caused by excessive L-DOPA. (B) Oxidized DA and Excess Zn2+ could increase Gadd45b, which induced cell death by inhibiting the JNK/P38 signaling pathway and promoting the cell death process. (C) Gadd45b may be related to chromatin destructuration, DNA methylation, susceptibility to oxidative stress and DNA damage. (D) Increased Gadd45b expression in the brain of patients with PD (Figure was created with BioRender.com).

Possible Homo sapiens genes, matched automatically to the figure's text: GADD45B, MAPK8, MAPK9, MAPK10, CRK, MAPK14, MAPK1, AIMP2, GRAP2, AHSA1, POLDIP2, MAPK11, MAPK12, MAPK13
